XMP biosynthesis via salvage pathway in Laribacter hongkongensis (strain HLHK9)

Class: Purine metabolism

Sub-pathway: XMP from xanthine
Step 1 of 1: Xanthine phosphoribosyltransferase, gene xpt (LHK_00303), UniProt C1DBA1, EC 2.4.2.22
  XMP + diphosphate = xanthine + 5-phospho-alpha-D-ribose 1-diphosphate [RHEA:10800]
  Location: Cytoplasm
  Function: Converts the preformed base xanthine, a product of nucleic acid breakdown, to xanthosine 5'-monophosphate (XMP), so it can be reused for RNA or DNA synthesis.
  Evidence for the pathway: by sequence model
